protein citrullination

Organism: Homo sapiens
Source: HumanCyc (Pathway Commons 12) PWY-4921

General Background l-citrulline is a non-standard amino acid that is not normally present in proteins. The term citrulline was coined in 1930 from Citrullus, the Latin name of the watermelon, from which it was first isolated. Citrulline is generated as an intermediate in a metabolic pathway called the urea cycle, in which ornithine is converted to arginine and vice versa. The urea cycle was the first metabolic cycle ever discovered. In addition, citruline is also formed during the production of nitric oxide. Citrulline metabolism falls into two categories: free citrulline and citrullinated proteins. For more information about free citrulline, see pwy-5004. About This Pathway Although citrulline cannot be incorporated into proteins during protein synthesis, some proteins contain citrulline residues (PMID 14493344). These proteins are modified post-translationally, by the conversion of arginine residues to citrulline. This reaction is performed by members of the peptidylarginine deiminase (PAD) family (EC 3.5.3.15). Five isotypes of PAD, numbered I to V, have been identifed to date, only four of which (I, II, III and V) are present in humans. The fact that this protein is present in various tissues and is active on many proteins suggests it may have an important biological role. This role is still not well understood. In addition to the eukaryotic PADs, a single prokaryotic PAD has been discovered in the bacterium tax-837. This enzyme is not evolutionarily related to the eukaryotic enzymes, and is different in many aspects, even though it catalyzes the same reaction (PMID 10377098, 11504612). The best known cases of citrullinated proteins include the proteins that are involved in epidermal keratinization (trichohyalin, keratin and filaggrin) (PMID 9129218, 11069618), and the basic myelin protein, which makes up to 35% of the proteic component of the central nervous system (PMID 2466844, 11858705). Less well documented cases include citrullination of B23 nucleophosmin and some histones in leukocyte nuclei (PMID 10488123, 11798170) and PAD I activity in decidual cells of the female genital system (PMID 7593250). Insufficiencies in protein citrullination occurs in some autoimmune diseases such as rheumatoid arthritis, psoriasis or multiple sclerosis (PMID 16082501). In particular, several experimental results suggest that the immune response to citrulline could play a significant role in the pathogenesis of rheumatoid arthritis inflammation (PMID 15290721) .
PMID: 16082501

Steps:

Reaction 1: a [protein]-L-arginine + H2O → a [protein]-L-citrulline + ammonia
a [protein]-L-arginine + H2O → ammonia + a [protein]-L-citrulline
Takes place in: cytosol
Enzyme or catalyst: Protein-arginine deiminase type-1 (PADI1) with cofactor Ca2+ | arginine deiminase type | Protein-arginine deiminase type-4 (PADI4) with cofactor Ca2+ | Protein-arginine deiminase type-3 (PADI3) with cofactor Ca2+ | Protein-arginine deiminase type-2 (PADI2) with cofactor Ca2+ | Protein-arginine deiminase type-6 (PADI6) (EC 3.5.3.15)
Where:
  a [protein]-L-arginine: any of [Myeline basic protein] L-arginine, Histone L-arginine, Histone N-methyl-L-arginine, [Myeline basic protein] N-methyl-L-arginine
PMID: 12416996, 10488123, 11069618, 12392711, 12654293, 15087120

Participating genes (6): PADI1, PADI2, PADI3, PADI4, PADI6, arginine deiminase type